# S-(+)-linalool synthase (TPS14, UniProt Q84UV0)

Organism: Arabidopsis thaliana
Cofactors: Magnesium
EC: 4.2.3.25

## Function
S-(+)-linalool synthase is an enzyme found in the chloroplast that catalyzes a reaction in monoterpenoid biosynthesis whereby geranyl diphosphate is converted into (+)-linalool. It requires either magnesium or manganese ions as cofactors.

## Reactions catalysed
Geranyl-PP + Water => D-Linalool + Pyrophosphate